Dodine
KEGG compound C18723
Also called: Dodecylguanidine acetate

Properties
- Formula: C13H29N3. C2H4O2
- Exact mass: 287.2573
- Mol weight: 287.44

Classification
- Pesticides > Pesticides > Fungicides > Aliphatic nitrogen fungicides

Cross-references
- CAS: 2439-10-3
- PubChem: 124489397
- ChEBI: 74889
